Organism: Homo sapiens
Source: PhosphoSitePlus regulatory sites

Modified sites with a known effect (5):
- T140 phosphorylation: LRYLKYRtKTRASAT | domain 7tm_1 | function: receptor desensitization, altered; receptor internalization, altered | PMID 15107581; 15328002
- T142 phosphorylation: YLKYRTKtRASATIL | domain 7tm_1 | function: receptor desensitization, altered; activity, inhibited | note: T142 phosphorylation had an inhibitory effect on T140-mediated receptor downregulation. | PMID 15107581; 15328002
- S396 phosphorylation: FTWKRLRsHSRQYVS | domain 7tm_1 | function: receptor desensitization, altered; activity, inhibited | note: S396 phosphorylation had an inhibitory effect on S398-mediated receptor downregulation. | PMID 15107581; 15328002
- S398 phosphorylation: WKRLRSHsRQYVSGL | domain 7tm_1 | function: receptor desensitization, altered; receptor internalization, altered | PMID 10101032; 15107581; 15328002
- T478 phosphorylation: CNENFKKtFKRILHI | function: receptor desensitization, altered | PMID 15107581

Protein: HRH1 (histamine receptor H1)
Protein type: GPCR, family 1; Membrane protein, integral; Membrane protein, multi-pass; Receptor, GPCR
UniProt: P35367
